(R)-2-hydroxy-but3-enyl-glucosinolate (cpd35644) in ModelSEED biochemistry

formula C11H18NO10S2, charge -1, mass 388.384; SMILES C=C[C@H](O)C/C(=N/OS(=O)(=O)[O-])S[C@@H]1O[C@H](CO)[C@@H](O)[C@H](O)[C@H]1O; InChIKey MYHSVHWQEVDFQT-ZLKQMKLXSA-M

Synonyms: (2R)-2-hydroxy-3-butenyl glucosinolate; (R)-2-hydroxy-but-3-enyl-glucosinolate; 2(R)-2-hydroxy-3-butenyl glucosinolate; glucorapiferin; progoitrin

MetaCyc CPD-19496; ChEBI 183096

Formed in:
- O2 + 2 H+ + Gluconapin + Donor-H2 <=> H2O + Sulfur-Acceptors + (R)-2-hydroxy-but3-enyl-glucosinolate (rxn54902)
Consumed in:
- H2O + (R)-2-hydroxy-but3-enyl-glucosinolate <=> D-Glucose + H+ + (E,3R)-2-(3-hydroxybutenyl)-thiohydroximate-O-sulfate (rxn43584)